PRKAB1
Organism: Homo sapiens
Modification: phosphorylation
Protein name: 5'-AMP-activated protein kinase subunit beta-1

Substrates and sites (the sources may list a subunit or partner of the modifying enzyme):
- ACACA: Ser80 [HPRD, KEA, PhosphoSite, SIGNOR; PMID 18212344, 18669648, 18707149, 18767875, 19651622, 20068231, 20166139, 2900138, 7907095, 11052978, 12015362, 29899443]
- ACSS2: Ser659 [SIGNOR; PMID 28820290]
- ALDH2: Thr356 [SIGNOR; PMID 30375985]
- AMOTL1: Ser793 [PhosphoSite, SIGNOR; PMID 25373897]
- ARMC10: Ser45 [PhosphoSite, SIGNOR; PMID 30631047]
- ATG9A: Ser761 [PhosphoSite, SIGNOR; PMID 25266655]
- BAIAP2: Ser366 [SIGNOR; PMID 19933840, 22137581]
- CCNY: Ser326 [SIGNOR; PMID 32723157]
- CDC27: Ser379 [SIGNOR; PMID 22137581]
- CFTR: Ser737 [HPRD, PhosphoSite, SIGNOR, phosphoELM; PMID 19095655]; Ser768 [SIGNOR; PMID 19095655]
- CHKA: Ser279 [SIGNOR; PMID 34929314]
- CRTC2: Ser170 [SIGNOR; PMID 21892142]; Ser171 [SIGNOR, dbPTM; PMID 16148943, 16308421, 20577053, 15454081, 16817901, 18626018]
- CRY1: Ser71 [SIGNOR; PMID 19833968, 21892142]; Ser280 [SIGNOR; PMID 19833968]
- CSNK1E: Ser389 [HPRD, KEA, PhosphoSite, SIGNOR, phosphoELM; PMID 17525164]
- CTBP1: Ser158 [SIGNOR; PMID 23291169]
- CTH: Ser346 [SIGNOR; PMID 37922764]; Thr355 [SIGNOR; PMID 37922764]
- DNMT1: Ser714 [SIGNOR; PMID 28143904]
- EEF2K: Ser398 [HPRD, KEA, PhosphoSite, SIGNOR, dbPTM, phosphoELM; PMID 14709557, 15024086, 22669845]
- EP300: Ser89 [KEA, dbPTM; PMID 11020388, 12379484, 12590608, 15006641, 11518699]
- EPM2A: Ser25 [SIGNOR, dbPTM; PMID 21728993]
- FH: Ser75 [PhosphoSite, SIGNOR, Sparser; PMID 28628081, 29930302]
- FOXO3: Thr179 [PhosphoSite, SIGNOR, dbPTM; PMID 17711846]; Ser399 [PhosphoSite, SIGNOR, dbPTM; PMID 17711846]; Ser413 [PhosphoSite, SIGNOR, dbPTM; PMID 17711846, 22848740]; Ser555 [PhosphoSite, SIGNOR, dbPTM; PMID 17711846, 21329882]; Ser588 [PhosphoSite, SIGNOR, dbPTM; PMID 17711846]; Ser626 [PhosphoSite, SIGNOR, dbPTM; PMID 17711846]
- GAPDH: Ser122 [SIGNOR; PMID 26626483]
- GBF1: Thr1337 [HPRD, PhosphoSite, SIGNOR, Sparser; PMID 18063581, 24728583]
- GLI1: Ser102 [PhosphoSite, SIGNOR; PMID 26190112]; Ser408 [PhosphoSite, SIGNOR; PMID 26190112, 26843621]; Thr1074 [PhosphoSite, SIGNOR; PMID 26190112]
- GYS1: Ser8 [SIGNOR; PMID 22233421]
- GYS2: Ser8 [SIGNOR; PMID 22233421]
- HAT1: Ser190 [PhosphoSite, SIGNOR; PMID 28143904]
- HDAC5: Ser259 [PhosphoSite, SIGNOR, dbPTM; PMID 21892142, 11114197, 18184930, 18332134]; Ser498 [PhosphoSite, SIGNOR, dbPTM; PMID 21892142, 11114197, 18184930, 18332134]
- HDAC7: Ser155 [SIGNOR; PMID 21892142]; Ser358 [SIGNOR; PMID 21892142]
- HIPK2: Thr119 [SIGNOR; PMID 23871434]; Ser121 [PhosphoSite, SIGNOR; PMID 23871434]; Thr1116 [SIGNOR; PMID 23871434]
- HNF4A: Ser303 [SIGNOR; PMID 12740371]; Ser313 [HPRD, KEA, PhosphoSite, SIGNOR, dbPTM, phosphoELM; PMID 12740371]
- IRS1: Ser794 [HPRD, KEA, PhosphoSite, REACH, RLIMS-P, SIGNOR, Sparser, dbPTM, phosphoELM; PMID 12624099, 12006586, 15134808, 22207502, 22869320, 22970990, 24841198]
- KCNA5: Ser559 [SIGNOR; PMID 30279167]; Ser592 [PhosphoSite, SIGNOR; PMID 30279167]
- KLC1: Ser521 [dbPTM; PMID 18669648, 20074060]; Ser524 [dbPTM; PMID 18669648, 20074060]
- KLC2: Ser582 [HPRD, PhosphoSite, SIGNOR, phosphoELM; PMID 21725060]
- KPNA2: Ser105 [SIGNOR; PMID 15342649]
- LIPE: Ser855 [SIGNOR; PMID 9636039]
- MAPT: Ser214 [SIGNOR; PMID 21204788]; Thr231 [PhosphoSite, SIGNOR; PMID 21204788]; Ser262 [PhosphoSite, SIGNOR; PMID 21204788]; Ser352 [SIGNOR; PMID 21204788]; Ser396 [PhosphoSite, SIGNOR; PMID 21204788]; Ser420 [SIGNOR; PMID 21204788]
- MCU: Ser57 [SIGNOR; PMID 30858581]
- MFF: Ser155 [SIGNOR; PMID 26816379]; Ser172 [PhosphoSite, SIGNOR, Sparser; PMID 26816379, 32714603]
- MTOR: Ser1261 [SIGNOR; PMID 31186373]
- NEDD4L: Ser795 [PhosphoSite, SIGNOR; PMID 21501591]
- NOS3: Thr495 [SIGNOR; PMID 24379783]; Ser1177 [HPRD, KEA, PhosphoSite, REACH, SIGNOR, phosphoELM; PMID 10376603, 11696579, 12446767, 12791703, 16043647, 16126727, 11729179, 18303014, 21597006]
- NR2C2: Ser351 [SIGNOR; PMID 21478464]
- PAK2: Ser20 [SIGNOR; PMID 22137581]
- PAQR3: Thr32 [PhosphoSite, SIGNOR; PMID 26834238]
- PDHA1: Ser295 [PhosphoSite, SIGNOR; PMID 33022274]; Ser314 [PhosphoSite, SIGNOR; PMID 33022274]
- PFKFB2: Ser466 [HPRD, KEA, PhosphoSite, SIGNOR, dbPTM, phosphoELM; PMID 12853467, 17924679, 18669648, 18767875, 19413330, 19651622, 20068231, 1322130, 11069105, 20640476, 19690332]
- PFKFB3: Ser461 [KEA, SIGNOR, dbPTM; PMID 12065600, 9836440, 18669648, 19690332]
- PIKFYVE: Ser307 [SIGNOR; PMID 23905686]
- PLD1: Ser505 [PhosphoSite, SIGNOR; PMID 20231899]
- POU2F1: Ser335 [PhosphoSite]
- PPARGC1A: Thr178 [SIGNOR; PMID 17609368, 20640476]; Ser539 [SIGNOR; PMID 17609368, 20640476]
- PPP1R12C: Ser452 [HPRD, PhosphoSite, SIGNOR; PMID 22137581]
- PPP1R3C: Ser33 [PhosphoSite, SIGNOR; PMID 19171932]
- PROX1: Ser79 [SIGNOR; PMID 36433955]
- PRPS1: Ser180 [PhosphoSite, SIGNOR; PMID 29074724]
- PRPS2: Ser180 [SIGNOR; PMID 29074724]
- RAF1: Ser259 [KEA, PhosphoSite, SIGNOR; PMID 10576742, 11971957, 11997508, 12801936]; Ser621 [HPRD, KEA, PhosphoSite, SIGNOR, phosphoELM; PMID 11971957, 19007248, 19651622, 20068231, 20166139, 9091312, 9710607]
- RB1: Ser811 [SIGNOR; PMID 19217427]
- RBBP7: Ser314 [SIGNOR; PMID 28143904]
- RPTOR: Ser722 [HPRD, PhosphoSite, SIGNOR, Sparser, dbPTM, phosphoELM; PMID 18439900, 18722121, 21981278, 18220336, 18669648, 19369195, 19413330]; Ser792 [SIGNOR, dbPTM; PMID 18439900]
- RRN3: Ser635 [PhosphoSite, SIGNOR; PMID 19815529]
- SCN5A: Thr101 [PhosphoSite, SIGNOR; PMID 30759345, 33410863]
- SIRT7: Thr153 [PhosphoSite, SIGNOR; PMID 27511885]
- SKP2: Ser256 [PhosphoSite]
- SLC12A1: Ser122 [SIGNOR; PMID 17341212]
- SLC12A2: Ser77 [PhosphoSite, SIGNOR; PMID 24702155]
- SLC9A3: Ser555 [SIGNOR; PMID 38047302]; Ser563 [SIGNOR; PMID 38047302]
- SREBF1: Ser396 [SIGNOR, Sparser; PMID 21459323, 23825667]
- SRSF1: Ser133 [PhosphoSite]
- STIM1: Ser257 [PhosphoSite, SIGNOR; PMID 31381180]; Ser521 [PhosphoSite]
- TBC1D1: Ser237 [PhosphoSite, SIGNOR, Sparser; PMID 17995453, 27826658]
- TP53: Ser15 [REACH, RLIMS-P, SIGNOR; PMID 15866171, 23476055, 23589839]
- TSC2: Thr1330 [dbPTM; PMID 14651849]; Ser1387 [PhosphoSite, REACH, SIGNOR; PMID 16959574, 30250195]; Ser1448 [dbPTM; PMID 14651849]
- TXNIP: Ser308 [PhosphoSite, SIGNOR; PMID 23453806]
- ULK1: Ser317 [SIGNOR, Sparser; PMID 19584320, 21205641, 27325266, 28295473]; Ser556 [PhosphoSite, RLIMS-P, SIGNOR, Sparser; PMID 19584320, 21205641, 25980607, 32168879]; Ser638 [HPRD, PhosphoSite, SIGNOR, phosphoELM; PMID 19584320, 21205641]
- VASP: Thr278 [HPRD, PhosphoSite, SIGNOR, Sparser, phosphoELM; PMID 17082196, 20191567]; Ser322 [SIGNOR; PMID 21945940]
- YAP1: Ser94 [PhosphoSite, SIGNOR, Sparser; PMID 29366442, 32271880, 25751140]
- YBX2: Thr115 [SIGNOR; PMID 37860762]
- ZNF692: Ser470 [SIGNOR; PMID 17097062]